Pathway figure: CD24-Siglec G (mouse) or -Siglec 10 (human) pathway discriminates between Pathogen-Associated Molecular Patterns (PAMPs) from Danger-Associated Molecular Patterns (DAMPs) by selective repression of the host response to DAMPs
Paper: CD24-Siglec G/10 discriminates danger- from pathogen-associated molecular patterns. Yang Liu, et al. Trends Immunol. ;30(12):557-561. PMC2788100, Figure 1
Candidate Homo sapiens genes, from OCR of the figure and alias matching: TLR8, TLR4, TLR9, TLR2, TLR1, TLR7, PTPN6, CD24, TLR3, TLR10, TLR6, TLR5, ZBTB12

Caption: The CD24-Siglec G (mouse) or -Siglec 10 (human) pathway discriminates between Pathogen-Associated Molecular Patterns (PAMPs) from Danger-Associated Molecular Patterns (DAMPs) by selective repression of the host response to DAMPs. We propose that DAMPs (but not PAMPs) bring CD24-Siglec G/10 into the proximity of TLR/NLR, thus allowing Siglec G/10-associated phosphatases such as SHP1 to repress the DAMP-initiated TLR/NLR signaling. Dysfunction of this pathway might contribute to the etiology of autoimmune disease.
